Pathway figure: CSCs-activated signaling pathways: Schematic representation of the signaling pathway responsible for induction and maintenance of CSC state
Paper: Implication for Cancer Stem Cells in Solid Cancer Chemo-Resistance: Promising Therapeutic Strategies Based on the Use of HDAC Inhibitors. Maria Serena Roca, et al. J Clin Med. 2019 Jul;8(7):912. PMC6678716, Figure 2
Candidate Homo sapiens genes, from OCR of the figure and alias matching: SMO, TGFBR1, LRP5, JAK2, LRP6, MST1, LATS1, STAT3, LATS2, APC, SUFU, CTNNB1, IL6

Caption: CSCs-activated signaling pathways: Schematic representation of the signaling pathway responsible for induction and maintenance of CSC state. The transcription factors, co-factors, main nodes reported are targetable by drugs. (Adapted from Pattabiraman and Weinberg, Nat Rev Drug Discovery, 2014 []).
